Organism: Homo sapiens
Source: PhosphoSitePlus regulatory sites

Modified sites with a known effect (4):
- T154 phosphorylation: ICLEDIHtSRVVAHV | domain zf-RING_2 | function: ubiquitination; intracellular localization; enzymatic activity, inhibited | process: cell growth, altered | protein binding: p53 (disrupted) | note: cytoplasmic localization | PMID 17568776
- S155 phosphorylation: CLEDIHTsRVVAHVL | domain zf-RING_2 | function: ubiquitination; intracellular localization; enzymatic activity, inhibited | process: cell growth, altered | protein binding: p53 (disrupted) | note: cytoplasmic localization | PMID 17568776
- S211 phosphorylation: VAQTPMPsEYQNMTV | domain zinc_ribbon_6 | function: ubiquitination; activity, inhibited | process: transcription, inhibited | note: self-ubiquitination, may contribute to p53-inhibition of transcriptional elongation of HIV-LTR | PMID 23603988
- T217 phosphorylation: PSEYQNMtVDILCND | domain zinc_ribbon_6 | function: ubiquitination; activity, inhibited | process: transcription, inhibited | note: self-ubiquitination, may contribute to p53-inhibition of transcriptional elongation of HIV-LTR | PMID 23603988

Protein: RCHY1 (ring finger and CHY zinc finger domain containing 1)
Protein type: EC 6.3.2.-; EC 6.3.2.19; Nuclear receptor co-regulator; UBIQUITIN LIGASE; Ubiquitin conjugating system; Ubiquitin ligase
UniProt: Q96PM5
